Organism: Homo sapiens

Regulation collected from pathway and interaction resources:
1. CEBPA (CCAAT/enhancer-binding protein alpha) activates [this gene product] [SPIKE; PMID 10845904]
2. PRKN (E3 ubiquitin-protein ligase parkin) inhibits [this gene product] [SIGNOR; PMID 32786404]
3. ESR1 (Estrogen receptor) induces transcription of [this gene product] [ExTRI, PAZAR, RegNetwork, TRED, DoRothEA confidence A; PMID 10738912, 10779508, 15525592, 16861234, 8441416, 8873065]
4. CEBPE (CCAAT/enhancer-binding protein epsilon) induces transcription of [this gene product] [ExTRI, RegNetwork, SIGNOR, TRED, TRRUST, DoRothEA confidence A; PMID 10556201, 12522000, 15588942]
5. CEBPA (CCAAT/enhancer-binding protein alpha) induces transcription of [this gene product] [DoRothEA-A, ExTRI, HTRI, HTRIdb, IntAct, NTNU.Curated, RegNetwork, TRED, DoRothEA confidence A; PMID 12522000, 22184527]
6. CEBPG (CCAAT/enhancer-binding protein gamma) induces transcription of [this gene product] [ExTRI, SIGNOR; PMID 10845904, 15588942]
7. ESRRA (Steroid hormone receptor ERR1) induces transcription of [this gene product] [ExTRI, NTNU.Curated; PMID 10779508, 9286700]
8. SP1 (Transcription factor Sp1) induces transcription of [this gene product] [ExTRI, RegNetwork, TRED, TRRUST, DoRothEA confidence A; PMID 10845904, 9666128]
9. ETV5 (ETS translocation variant 5) induces transcription of [this gene product] [ExTRI, NTNU.Curated; PMID 15525592]
10. Transcription factors without a cited paper, each regulates transcription of [this gene product]: ETS1 [PAZAR, RegNetwork, TRED, DoRothEA confidence A]
11. hsa-miR-214 targets the mRNA of [this gene product] [miRTarBase; PMID 23479198]
12. Ubiquitination at Lys649 by PRKN [SIGNOR; PMID 32786404]
13. Binding partners, no direction known: CD14 [HPRD, InnateDB, SPIKE; PMID 11083760, 16189514]; LYZ [HPRD, SPIKE; PMID 9359845, 16189514]; MUC7 [HPRD, SPIKE; PMID 12766201, 16189514]

Intercellular roles and location: extracellular, intracellular, receptor, secreted

Target: LTF
Identifier: P02788
Protein name: Lactotransferrin